SPHK2 (sphingosine kinase 2)
Signalling relations curated in SPIKE. Organism: Homo sapiens.

Upstream: PRKC activates (+) SPHK2 by phosphorylation [Hait 2009, PMID 19729656]
Downstream: SPHK2 inhibits (-) HDAC2 by dephosphorylation. Sphingosine kinase 2(SphK2) generates S1P, associates with histone H3 and produced
S1P that regulated (inhibits) histone acetylation by HDAC1 and HDAC2. [Hait 2009, PMID 19729656]
Downstream: SPHK2 inhibits (-) HDAC1 by indirect. Sphingosine kinase 2(SphK2) generates S1P, associates with histone H3 and produced
S1P that regulated (inhibits) histone acetylation by HDAC1 and HDAC2. [Hait 2009, PMID 19729656]
Interacts with: KPNA3 (IP) [PMID 16713569]; FYN (Y2H) [PMID 17145710]; LYN (Y2H) [PMID 17145710]